Glycerophospholipid metabolism in Escherichia coli
Subsystem of Escherichia_coli_MG1655_HMOs (BioModels MODEL2405300001), a genome-scale metabolic model of Escherichia coli. It holds 6 reactions and 5 genes.
The model assigns no subsystems; reactions are grouped by the KEGG pathway of their KEGG reaction, so a group may be only a fragment of its pathway.

- Sn-Glycero-3-phosphocholine + H2O => Choline + Glycerol 3-phosphate + H+ in the cytosol. Glycerophosphodiester phosphodiesterase (Glycerophosphocholine) (EC 3.1.4.2, 3.1.4.46), encoded by NP_417906.1.
- Glycerol 3-phosphate + Nicotinamide adenine dinucleotide phosphate <=> Dihydroxyacetone phosphate + H+ + Nicotinamide adenine dinucleotide phosphate - reduced in the cytosol. Glycerol-3-phosphate dehydrogenase (NADP) (EC 1.1.1.94), encoded by NP_418065.1.
- Sn-Glycero-3-phosphocholine + H2O => Choline + Glycerol 3-phosphate + H+ in the periplasm. Glycerophosphodiester phosphodiesterase (Glycerophosphocholine) (EC 3.1.4.2, 3.1.4.46), encoded by NP_416742.1.
- Sn-Glycero-3-phosphoethanolamine + H2O => Ethanolamine + Glycerol 3-phosphate + H+ in the cytosol. Glycerophosphodiester phosphodiesterase (Glycerophosphoethanolamine) (EC 3.1.4.2, 3.1.4.46), encoded by NP_417906.1.
- Ethanolamine => Acetaldehyde + Ammonium in the cytosol. Ethanolamine ammonia-lyase (EC 4.3.1.7), encoded by NP_416936.4 or (NP_416935.1 and NP_416936.4).
- Sn-Glycero-3-phosphoethanolamine + H2O => Ethanolamine + Glycerol 3-phosphate + H+ in the periplasm. Glycerophosphodiester phosphodiesterase (Glycerophosphoethanolamine) (EC 3.1.4.2, 3.1.4.46), encoded by NP_416742.1.

Genes: NP_416936.4, NP_416935.1, NP_418065.1, NP_417906.1, NP_416742.1